Relations of Homo sapiens TMEM215 in Comparative Toxicogenomics Database, through Pathway Commons

TMEM215 is affected by 17beta-estradiol [PMID 31614463, 36828454]; Resveratrol [PMID 23557933]; S-(1,2-dichlorovinyl)-L-cysteine [PMID 35811015]; aflatoxin B1 [PMID 27153756]; benzo[a]pyrene [PMID 27901495]; lipopolysaccharide [PMID 35811015]; nickel sulfate [PMID 22714537]; potassium chromate [PMID 22714537]; triclosan [PMID 30510588]; zearalenone [PMID 36828454].